trihydroxypterocarpan dimethylallyltransferase
Rhea reaction RHEA:19345

Enzyme classification: EC 2.5.1.36, trihydroxypterocarpan dimethylallyltransferase
Equation: (6aS,11aS)-3,6a,9-trihydroxypterocarpan + dimethylallyl diphosphate = (6aS,11aS)-2-dimethylallyl-3,6a,9-trihydroxypterocarpan + diphosphate
Participants:
- (6aS,11aS)-3,6a,9-trihydroxypterocarpan [3,6,9-trihydroxypterocarpan]: CHEBI:15649; formula C15H12O5, charge 0; SMILES Oc1ccc2c(c1)OC[C@@]1(O)c3ccc(O)cc3O[C@@H]21
- dimethylallyl diphosphate [prenyl diphosphate(3−)]: CHEBI:57623; formula C5H9O7P2, charge -3; SMILES CC(C)=CCOP(=O)([O-])OP(=O)([O-])[O-]
- (6aS,11aS)-2-dimethylallyl-3,6a,9-trihydroxypterocarpan: CHEBI:50118; formula C20H20O5, charge 0; SMILES CC(C)=CCc1cc2c(cc1O)OC[C@@]1(O)c3ccc(O)cc3O[C@@H]21
- diphosphate [diphosphate(3−)]: CHEBI:33019; formula HO7P2, charge -3; SMILES O=P([O-])([O-])OP(=O)([O-])O
Reaction SMILES (left to right): [H][C@@]12OC3=CC(O)=CC=C3[C@]1(O)COC1=C2C=CC(O)=C1.CC(C)=CCOP(=O)([O-])OP(=O)([O-])[O-]>>[H][C@@]12OC3=CC(O)=CC=C3[C@]1(O)COC1=C2\C=C(CC=C(C)C)/C(O)=C\1.O=P([O-])([O-])OP(=O)([O-])O
Status: approved, chemically balanced.
Gene Ontology function: GO:0047292 trihydroxypterocarpan dimethylallyltransferase activity
Cross-references: MetaCyc RXN-4510; KEGG R07271

Enzymes curated in Swiss-Prot (1 proteins, 1 organisms):
- Glycine max (Soybean) (Glycine hispida): G4DT, Glycinol 4-dimethylallyltransferase (B9A1Q4; experimental; PMID:19091879)

Literature: PMID:19091879
